Candidate Homo sapiens genes, from OCR of the figure and alias matching: TNPO1, PSMD14, PSMD2

Caption: The importin β family of nuclear import receptors bind to midnolin upon its synthesis, preventing proteasomal association in the cytosol and facilitating nuclear transport. The high concentration of Ran-GTP in the nucleus releases midnolin, enabling its interaction with the 19S regulatory particle via PSMD2/Rpn1. The midnolin ubiquitin-like domain (Ubl) binds to the proteasomal component PSMD14/Rpn11, which positions the Catch domain above the ATPase ring to initiate substrate degradation (M1 state). During translocation (M2 state), the midnolin Ubl domain may disengage from PSMD14/Rpn11. After substrate translocation, midnolin may be reused to deliver other substrates or degraded due to proximity to the ATPase ring. Created with BioRender.com
Paper: Structural basis for the midnolin-proteasome pathway and its role in suppressing myeloma. Christopher Nardone, et al. Mol Cell. 2025 Jul 03;85(13). PMC12291620, F6
Pathway figure: How the midnolin-proteasome pathway degrades nuclear proteins independently of ubiquitination
